Regulon: NtrC regulon
Species: Cellvibrio japonicus Ueda107
Database: RegPrecise 3
Biological process: Nitrogen assimilation
Effector: Phosphorylated NtrB, signal histidine kinase
Regulator family: Fis
Regulator locus tag: CJA_3537
Regulog: NtrC - Oceanospirillales/Alteromonadales
Regulator type: Transcription factor
Regulation mode: activator (repressor)
Size: 5 genes in 3 operons
Method: comparative genomics reconstruction; positions are relative to the first gene's start codon

Regulated operons:
Operon glnK-amtB
  Site: TGCTTCATTTTGGTGCG at -241 (score 4.9)
  glnK (CJA_3392): Nitrogen regulatory protein P-II
  amtB (CJA_3391): Ammonium transporter
Operon glnA
  Site: CGCACCAATACAGTGCT at -288 (score 5)
  glnA (CJA_3534): Glutamine synthetase type I (EC 6.3.1.2)
Operon ntrB-ntrC
  Site: AGCACCAAAATAGTGCA at -152 (score 5.4)
  ntrB (CJA_3536): Nitrogen regulation protein NR(II) (EC 2.7.3.-)
  ntrC (CJA_3537): Nitrogen regulation protein NR(I), Fis family
